OPC-6 + ATP + CoA = OPC-6-CoA + AMP + diphosphate
Rhea reaction RHEA:54956

Left side:
- OPC-6 [(9R,13R)-1a,1b-dinor-10,11-dihydro-12-oxo-15-phytoenoate]: CHEBI:138430; formula C16H25O3, charge -1; SMILES CC/C=C\C[C@H]1C(=O)CC[C@H]1CCCCCC(=O)[O-]
- ATP [ATP(4−)]: CHEBI:30616; formula C10H12N5O13P3, charge -4; SMILES Nc1ncnc2c1ncn2[C@@H]1O[C@H](COP(=O)([O-])OP(=O)([O-])OP(=O)([O-])[O-])[C@@H](O)[C@H]1O
- CoA [coenzyme A(4−)]: CHEBI:57287; formula C21H32N7O16P3S, charge -4; SMILES CC(C)(COP(=O)([O-])OP(=O)([O-])OC[C@H]1O[C@@H](n2cnc3c(N)ncnc32)[C@H](O)[C@@H]1OP(=O)([O-])[O-])[C@@H](O)C(=O)NCCC(=O)NCCS
Right side:
- OPC-6-CoA [(9S,13S)-1a,1b-dinor-10,11-dihydro-12-oxo-15-phytoenoyl-CoA(4−)]: CHEBI:138431; formula C37H56N7O18P3S, charge -4; SMILES CC/C=C\C[C@@H]1C(=O)CC[C@@H]1CCCCCC(=O)SCCNC(=O)CCNC(=O)[C@H](O)C(C)(C)COP(=O)([O-])OP(=O)([O-])OC[C@H]1O[C@@H](n2cnc3c(N)ncnc32)[C@H](O)[C@@H]1OP(=O)([O-])[O-]
- AMP [adenosine 5'-monophosphate(2−)]: CHEBI:456215; formula C10H12N5O7P, charge -2; SMILES Nc1ncnc2c1ncn2[C@@H]1O[C@H](COP(=O)([O-])[O-])[C@@H](O)[C@H]1O
- diphosphate [diphosphate(3−)]: CHEBI:33019; formula HO7P2, charge -3; SMILES O=P([O-])([O-])OP(=O)([O-])O
Reaction SMILES (left to right): CC/C=C\C[C@H]1C(=O)CC[C@H]1CCCCCC(=O)[O-].NC1=NC=NC2=C1N=CN2[C@@H]1O[C@H](COP(=O)([O-])OP(=O)([O-])OP(=O)([O-])[O-])[C@@H](O)[C@H]1O.CC(C)(COP(=O)([O-])OP(=O)([O-])OC[C@H]1O[C@@H](N2C=NC3=C2N=CN=C3N)[C@H](O)[C@@H]1OP(=O)([O-])[O-])[C@@H](O)C(=O)NCCC(=O)NCCS>>CC/C=C\C[C@@H]1C(=O)CC[C@@H]1CCCCCC(=O)SCCNC(=O)CCNC(=O)[C@H](O)C(C)(C)COP(=O)([O-])OP(=O)([O-])OC[C@H]1O[C@@H](N2C=NC3=C2N=CN=C3N)[C@H](O)[C@@H]1OP(=O)([O-])[O-].NC1=NC=NC2=C1N=CN2[C@@H]1O[C@H](COP(=O)([O-])[O-])[C@@H](O)[C@H]1O.O=P([O-])([O-])OP(=O)([O-])O
Status: approved, chemically balanced.

Enzymes curated in Swiss-Prot (3 proteins, 1 organisms):
- Arabidopsis thaliana (Mouse-ear cress): 4CLL4, OPC-6:CoA ligase (P0C5B6; physiological direction left-to-right; experimental; PMID:18267944); 4CLL5, Peroxisomal OPC-8:0-CoA ligase 1 (Q84P21; physiological direction left-to-right; experimental; PMID:18267944); 4CLL7, 4-coumarate--CoA ligase-like 7 (Q9M0X9; physiological direction left-to-right; experimental; PMID:18267944)

Literature: PMID:18267944
